UMP biosynthesis via salvage pathway in Bacillus cereus (strain G9842)

Class: Pyrimidine metabolism

Sub-pathway: UMP from uracil
Step 1 of 1: Uracil phosphoribosyltransferase, gene upp (BCG9842_B5514), UniProt B7IQW8, EC 2.4.2.9
  UMP + diphosphate = 5-phospho-alpha-D-ribose 1-diphosphate + uracil [RHEA:13017]
  Cofactors: Mg(2+)
  Regulation: Allosterically activated by GTP.
  Evidence for the pathway: by sequence model

Sub-pathway: UMP from uridine
Step 1 of 1: Uridine kinase, gene udk (BCG9842_B0736), UniProt B7IYN4, EC 2.7.1.48
  uridine + ATP = UMP + ADP + H(+) [RHEA:16825]
  cytidine + ATP = CMP + ADP + H(+) [RHEA:24674]
  Location: Cytoplasm
  Evidence for the pathway: by sequence model
